Genome-directed analysis of prophage excision, host defence systems, and central fermentative metabolism in Clostridium pasteurianum
Genome-directed analysis of prophage excision, host defence systems, and central fermentative metabolism in Clostridium pasteurianum. Michael E. Pyne, et al. Sci Rep. 2016;6:26228. PMC5027557, F4

Prevalent metabolic pathways leading to production of acids (green), alcohols (blue), and gases (red) are shown derived from commonly employed growth substrates. Many arrows represent multiple enzymatic conversions. The acetone formation pathway is depicted using dashed lines since acetone is not a common product of C. pasteurianum fermentations. The incomplete citrate cycle and other intermediary metabolic pathways are not depicted. Electron bifurcation by the Bcd-EtfAB enzyme complex is shown using 2NADH as reductant. Electron transfer via the EtfAB complex is not shown. Refer to main text for further discussion on central metabolic pathway enzymes and reactions. Abbreviations: EMPP, Embden-Meyerhof-Parnas pathway; N-O PPP, non-oxidative pentose phosphate pathway; MEDP, modified Entner-Doudoroff pathway; CFP, central fermentative pathways; PTS, phosphotransferase system; PMF, proton motive force; GFPC, glycerol facilitator protein channel; Glc, glucose; Suc, sucrose; Fru, fructose; DHA, dihydroxyacetone; 3-HPA, 3-hydroxypropionaldehyde; 1,3-PDO, 1,3-propanediol; GA, glyceraldehyde; FDOX, oxidized ferredoxin; FDRED, reduced ferredoxin.
